# coiled-coil domain-containing protein 172
KEGG ortholog K25624
Symbol: CCDC172

[Functional classification]
- KEGG Orthology (KO) > Brite Hierarchies > Protein families: signaling and cellular processes > Cilium and associated proteins
- Cilium and associated proteins > Motile cilia and associated proteins > Sperm associated proteins

[Genes in model organisms]
- Homo sapiens (human): CCDC172
- Mus musculus (house mouse): Ccdc172
- Rattus norvegicus (rat): Ccdc172

[References]
- Yamaguchi A et al. Molecular cloning and subcellular localization of Tektin2-binding protein 1 (Ccdc 172) in rat spermatozoa. J Histochem Cytochem 62:286-97 (2014) doi:10.1369/0022155413520607
